# (+)-kolavenyl diphosphate synthase
KEGG ortholog K22931
EC: 5.5.1.29

[Functional classification]
KEGG Orthology (KO) > Not Included in Pathway or Brite > Unclassified: metabolism > Enzymes with EC numbers
Enzymes > 5. Isomerases > 5.5  Intramolecular lyases > 5.5.1  Intramolecular lyases (only sub-subclass identified to date) > 5.5.1.29  (+)-kolavenyl diphosphate synthase

[References]
Nakano C et al. Identification of a new diterpene biosynthetic gene cluster that produces O-methylkolavelool in Herpetosiphon aurantiacus. Chembiochem 16:772-81 (2015) doi:10.1002/cbic.201402652
